# LKB1

Organism: Rattus norvegicus
Source: iPTMnet
Note: the organism is that of the substrates

Substrates (phosphorylation sites) (5):
- Mark1 (microtubule affinity regulating kinase 1): T215 (UniProt); PMID 14517247
- Brsk1 (BR serine/threonine kinase 1): T189 (UniProt); PMID 18324781
- Prkaa1 (protein kinase AMP-activated catalytic subunit alpha 1): T183 (UniProt); PMID 14511394
- Mark2 (microtubule affinity regulating kinase 2): T208 (UniProt); PMID 14517247
- Prkaa2 (protein kinase AMP-activated catalytic subunit alpha 2): T172 (UniProt); PMID 14511394
